A compound

## Properties
Formula: C20H28O2
Exact mass: 300.2089
Mol weight: 300.43

## Pathways
Retinol metabolism (map00830)

## Classification
Lipids > PR  Prenol lipids > PR01 Isoprenoids > PR0109 Retinoids

Name of this compound: 4-Oxoretinol
KEGG compound C16683

## Cross-references
CAS: 62702-55-0
PubChem: 51091006
ChEBI: 44597
PDB-CCD: OXR[PDBj]
J-GLOBAL: J648.935D
